Reaction: 2-oxoglutarate (MNXM1368744) + Thymine (MNXM1369303) + O2 (MNXM735438) = 5-Hydroxymethyluracil (MNXM1368888) + CO2 (MNXM13) + succinate (MNXM25)
Mass and charge balanced.
Compounds:
- 2-oxoglutarate (MNXM1368744; chebi:16810), C5H4O5, charge -2, SMILES O=C([O-])CCC(=O)C(=O)[O-]
- Thymine (MNXM1369303; seedM:cpd00151), C5H6N2O2, charge 0, SMILES CC1C=NC(=O)NC1=O
- O2 (MNXM735438; chebi:15379), O2, charge 0, SMILES O=O
- 5-Hydroxymethyluracil (MNXM1368888; seedM:cpd01980), C5H6N2O3, charge 0, SMILES O=C1N=CC(CO)C(=O)N1
- CO2 (MNXM13; chebi:16526), CO2, charge 0, SMILES O=C=O
- succinate (MNXM25; chebi:30031), C4H4O4, charge -2, SMILES O=C([O-])CCC(=O)[O-]

The same reaction in each source database:
- ModelSEED: O2 + 2-Oxoglutarate + Thymine = CO2 + Succinate + 5-Hydroxymethyluracil

Names: Thymine,2-oxoglutarate:oxygen oxidoreductase (7-hydroxylating); 5-hydroxy-methyluracil dioxygenase; 5-hydroxymethyluracil oxygenase; R01412; thymine 7-hydroxylase; thymine dioxygenase; thymine,2-oxoglutarate:oxygen oxidoreductase (7-hydroxylating)
EC numbers: 1.14.11.6 (thymine dioxygenase)
Source identifiers: ModelSEED rxn01026
MetaNetX MNXR195639
